Reaction: L-ascorbic acid 2-phosphate + ADP = 2 H(+) + ATP + L-ascorbate
Mass and charge balanced.
Compounds:
- L-ascorbic acid 2-phosphate (MNXM1370746; chebi:167162), C6H9O9P, charge 0, SMILES O=C1O[C@H]([C@@H](O)CO)C(O)=C1OP(=O)(O)O
- ADP (MNXM40333; chebi:456216), C10H12N5O10P2, charge -3, SMILES NC1=NC=NC2=C1N=CN2[C@@H]1O[C@H](COP(=O)([O-])OP(=O)([O-])[O-])[C@@H](O)[C@H]1O
- H(+) (MNXM1; mnx:PROTON), H, charge 1, SMILES [H+]
- ATP (MNXM3; chebi:30616), C10H12N5O13P3, charge -4, SMILES NC1=NC=NC2=C1N=CN2[C@@H]1O[C@H](COP(=O)([O-])OP(=O)([O-])OP(=O)([O-])[O-])[C@@H](O)[C@H]1O
- L-ascorbate (MNXM727871; chebi:38290), C6H7O6, charge -1, SMILES O=C1O[C@H]([C@@H](O)CO)C([O-])=C1O

The same reaction in each source database:
- MetaCyc: L-ascorbate + ATP = H+ + 2-phospho-L-ascorbate + ADP

Names: ascorbate phosphorylation
EC numbers: 2.7.1
Source identifiers: MetaCyc ASCORBATE-PHOSPHORYLATION-RXN
MetaNetX MNXR197425
